MIX23 (Homo sapiens): relations recorded in Comparative Toxicogenomics Database
Gene-to-gene relations here were derived automatically, often by joining two papers through a shared chemical. They need not mean that one gene acts on the other.

MIX23 has its expression controlled by FGF2 [PMID 37664457]; INS [PMID 28628672]; PPARA [PMID 19710929].
MIX23 has its state changed by AQP7 [PMID 11972053, 32406909]; AQP9 [PMID 11972053, 19341753, 32406909]; AS3MT [PMID 28537708, 32406909]; CTSL [PMID 23968587, 32406909]; GSTO1 [PMID 16930657, 32406909]; PNP [PMID 12928150, 19248796, 32406909]; SLCO1B1 [PMID 16479312, 32406909].
MIX23 is affected by 2-methylcholine [PMID 21179406]; 3-isobutyl-1-methyl-7H-xanthine [PMID 28628672]; Copper [PMID 24690739]; aflatoxin B1 [PMID 27153756]; aflatoxin M1 [PMID 30928695]; arsenite(3-) [PMID 32406909]; bis(2-chloroethyl) sulfide [PMID 25102026]; bisphenol A [PMID 37567409]; bisphenol F [PMID 28628672]; cannabidiol [PMID 27918106]; cisplatin [PMID 27392435]; coumestrol [PMID 19167446]; cyclosporin A [PMID 27989131]; cylindrospermopsin [PMID 24921660]; dexamethasone [PMID 28628672]; dicrotophos [PMID 28302478]; disulfiram [PMID 24690739]; formaldehyde [PMID 23649840]; indometacin [PMID 28628672]; ivermectin [PMID 32959892]; paracetamol [PMID 22230336, 29067470, 33387578]; perfluorononanoic acid [PMID 32588087]; perfluorooctanoic acid [PMID 26879310]; pirinixic acid [PMID 19710929]; silicon dioxide [PMID 25895662].
MIX23 is affected by temozolomide [PMID 31758290]; urethane [PMID 28818685]; valproic acid [PMID 25979313, 29154799].
MIX23 is in a complex with G3BP1.